3-(2,2,2-trimethylhydrazine)propionate
Homo sapiens, Comparative Toxicogenomics Database, MeSH C050147

Interactions in context:
- SLC22A5 protein results in increased uptake of 3-(2,2,2-trimethylhydrazine)propionate (PMID 18981167)
